MNXR111997: R08452

Reaction: Deacetylcolchicine (MNXM11303) = (-)-demecolcine (MNXM30282)
Not balanced or not checked.
Compounds:
- Deacetylcolchicine (MNXM11303; chebi:80676), C20H23NO5, charge 0, SMILES COC1=CC=C2C(=CC1=O)[C@@H](N)CCC1=CC(OC)=C(OC)C(OC)=C12
- (-)-demecolcine (MNXM30282; chebi:4393), C21H25NO5, charge 0, SMILES CN[C@H]1CCC2=CC(OC)=C(OC)C(OC)=C2C2=CC=C(OC)C(=O)C=C21

The same reaction in each source database:
- KEGG R08452: Demecolcine <=> Deacetylcolchicine
- ModelSEED rxn12098 (R08452): Colcemid = Deacetylcolchicine
